A compound

Properties:
  Formula: C19H22O6
  Exact mass: 346.1416
  Mol weight: 346.37

Reactions:
  Gibberellin A29 <=> this compound (R06344, EC 1.14.11.13)

Pathways:
  Diterpenoid biosynthesis (map00904)

Classification:
  Lipids > PR  Prenol lipids > PR01 Isoprenoids > PR0104 C20 isoprenoids (diterpenes) > PR010417 Gibberellins
  Phytochemical compounds > Terpenoids > Diterpenoids (C20) > Gibberellins

The compound described above: Gibberellin A29-catabolite
KEGG compound C11855

Cross-references:
  CAS: 76040-29-4
  PubChem: 14017
  LIPIDMAPS: LMPR0104170012
  NIKKAJI: J2.777.635C
